MNXR122262: acyl-lipid omega-3 desaturase (cytochrome b5)

Reaction: 2 an oxidized b-type cytochrome (MNXM726594) + 1-(9Z-octadecaenoyl)-2-(9Z,12Z,15Z-octadecatrienoyl)-sn-glycero-3-phosphocholine (MNXM9560) + 2 H2O (WATER) = 2 a reduced b-type cytochrome (MNXM726611) + O2 (MNXM735438) + 1-(9Z)-octadecenoyl-2-(9Z,12Z)-octadecadienoyl-sn-glycero-3-phosphocholine (MNXM7973)
Not balanced or not checked.
Compounds:
- an oxidized b-type cytochrome (MNXM726594; metacycM:Cytochromes-B-Oxidized), C34H30FeN4O4*, charge -1, SMILES [*][Fe-]123N4C5=CC6=[N+]1C(=CC1=C(C=C)C(C)=C(C=C7C(C)=C(CCC(=O)[O-])C(=[N+]72)C=C4C(CCC(=O)[O-])=C5C)N13)C(C)=C6C=C
- 1-(9Z-octadecaenoyl)-2-(9Z,12Z,15Z-octadecatrienoyl)-sn-glycero-3-phosphocholine (MNXM9560; chebi:86133), C44H80NO8P, charge 0, SMILES CC/C=C\C/C=C\C/C=C\CCCCCCCC(=O)O[C@H](COC(=O)CCCCCCC/C=C\CCCCCCCC)COP(=O)([O-])OCC[N+](C)(C)C
- H2O (WATER; mnx:WATER), H2O, charge 0, SMILES [H]O[H]
- a reduced b-type cytochrome (MNXM726611; metacycM:Cytochromes-B-Reduced), C34H30FeN4O4*, charge -2, SMILES [*][Fe-2]123N4C5=CC6=[N+]1C(=CC1=C(C=C)C(C)=C(C=C7C(C)=C(CCC(=O)[O-])C(=[N+]72)C=C4C(CCC(=O)[O-])=C5C)N13)C(C)=C6C=C
- O2 (MNXM735438; chebi:15379), O2, charge 0, SMILES O=O
- 1-(9Z)-octadecenoyl-2-(9Z,12Z)-octadecadienoyl-sn-glycero-3-phosphocholine (MNXM7973; chebi:74670), C44H82NO8P, charge 0, SMILES CCCCC/C=C\C/C=C\CCCCCCCC(=O)O[C@H](COC(=O)CCCCCCC/C=C\CCCCCCCC)COP(=O)([O-])OCC[N+](C)(C)C
EC numbers: 1.14.19.25 (acyl-lipid omega-3 desaturase (cytochrome b5))

The same reaction in each source database:
- MetaCyc RXN-8326: 1-oleoyl-2-linoleoyl-phosphatidylcholine + dioxygen + 2 a ferrocytochrome b5 + 2 H+ => phosphatidylcholine (1-18:1-2-18:3) + 2 H2O + 2 a ferricytochrome b5
